KBTBD2: pathway-derived functional interactions
Reactome functional interaction network. Organism: Homo sapiens.

KBTBD2 is acted on by [expression control] EGR1.